Kinetic measurements of one enzymatic reaction
Homo sapiens: cysteine-S-conjugate beta-lyase (EC 4.4.1.13), BCAT2 (O15382). Source: Human mitochondrial and cytosolic branched-chain aminotransferases are cysteine S-conjugate beta-lyases, but turnover leads to inactivation (PMID 12504794).
  - forward direction; rate law Michaelis-Menten; recombinant; pH 7.4, 23 °C; Km(S-(1,1,2,2-Tetrafluoroethyl)-L-cysteine) 0.0084 M, Vmax 5e-06 mol s^-1 g^-1, concentration(unknown compound) 0.009 mg/ml

Reaction: H2O + S-(1,1,2,2-Tetrafluoroethyl)-L-cysteine <-> Pyruvate + NH3 + 1,1,2,2-Tetrafluoroethanethiol (SABIO-RK)